Organism: Homo sapiens
Source: DisGeNet, disease

Members (99):
- ABAT, ABCC2, ACAT1, ACHE, ADORA2A, ADRA1B, AGT, ALAD, ALPL, APEX1, APOE, ATP7A, BCHE, BDNF, CAT, CCK, CDKL5, CHAT, CHRM1, CHRNA3, CHRNA4, CHRNA5, CHRNA7, CHRNB4, CLU, CNNM2, CNR1, CRH, CYP11A1, DRD1, DRD2, DRD3, FAAH, FGF2, FOS, FOXG1, GABRA5, GAD2, GAMT, GHRL, GNB3, GRIK1, HCN1, HTR1A, HTR1B, IDH2, IFNB1, IL1B, IL6, IMPA1
- INS, KCNA2, KCNJ11, KCNQ2, LEP, LETM1, MECP2, MIB1, MPDZ, MT3, NGF, NGFR, NOS1, NOS2, NPY, NRP2, OPRK1, OPRM1, OXT, PAM, PDYN, PIGM, PLPPR1, PNKP, POLG, POMC, PRKCD, PTGS2, PVALB, RBFOX1, REST, SIGMAR1, SLC12A5, SLC17A7, SLC1A1, SLC2A1, SLC30A1, SLC6A1, SLC6A2, SLC8A1, SLC8A3, SOD2, SST, SSTR2, SYN2, TCF4, TRH, TSC1, TSC2

Category: Non-epileptic convulsion